Possible signaling pathways that are partially stimulated by hCG and induce the synthesis of proteins with cell fusion-activating properties
The proteomic landscape of trophoblasts unravels calcium-dependent syncytialization processes and beta-chorionic gonadotropin (ß-hCG) production. Anna-Lena Gehl, et al. Reprod Biol Endocrinol. 2025;23(NA). PMC11877844, F6

Model of possible signaling pathways that are partially stimulated by hCG and induce the synthesis of proteins with cell fusion-activating properties. Involved proteins identified in the proteomic analysis of BeWo cell lysates are shown in bold, with those classified as calcium-dependent in red and those classified as calcium-independent in blue. Activation of Gs protein-coupled protein receptors (e.g. LH/hCG) induces PI3K-AKT-mTor signaling pathway via the Gs-beta-subunit [58], which in turn activates cell fusion [87] and receptor activation also induces adenylyl cyclase via the alpha subunit of the Gs protein. In this context, cAMP -PKA signaling can upregulate transcription factors SP1 [27] and CREB-1 [28] as well as the kinase ERK1/2 [28]. PKA can stimulate WNT ligands [88] and the p38 kinase [48] as well. SP1 can induce synthesis of HSD11B2, and CREB-1 can activate the synthesis of GCM1 transcripts [89], steroid genesis [28] and the synthesis of syncytin-1 [90]. The synthesis of GCM1 can also be induced by the WNT-β-catenin signaling pathway [71], which can also activate the synthesis of SDC1 [1]. P38-induced OASIS synthesis [48, 71] can also increase GCM1 synthesis. In turn, GCM1 induces PGF synthesis [72] and that of syncytin-2 (ERVFRD1), whose synthesis and that of its receptor MFSD2A can also be activated by p38 [48]. Transcript synthesis of syncytin-1 is also induced by ERK1/2 [1] and by GCM1. ATF3 may also be part of the Wnt signaling pathway in trophoblasts via miR-27 a-3p [91, 92]. S100P-activated YAP1/TEAD4 signaling pathways can also be part of placental development [79], as can adiponectin-ADIPOR-1-activated signaling pathways, and calcium itself can also act via the activation of PKC and thus induce trophoblastic cell fusion [71]

Text mining of the figure suggests these Homo sapiens genes: ADIPOR1, MTOR, S100P, AKAP12, ATF3, TEAD4, SP1, CTNNB1, HSD11B2, GCM1, ERVW-1, SDC1, PGF, INHA, TRPV2
